Caption: Pathway analysis of metabolites that altered in roots and leaves at day 0, day 3 and day 5 following SWE treatment. Out of 89 compounds of interest, 62 compounds were found in the KEGG pathway database, which was used to create this figure. The remaining 27 compounds are not shown in the figure. Log2FC data were used to represent the accumulation of the compounds (red color), or reduced accumulation (blue color), or no statistical change (white) of compounds.
Paper: Comparative metabolomic profiling of Arabidopsis thaliana roots and leaves reveals complex response mechanisms induced by a seaweed extract. Thi Linh Chi Tran, et al. Front Plant Sci. 2023;14:1114172. PMC10035662, F8
Pathway figure: Comparative metabolomic profiling of Arabidopsis thaliana roots and leaves reveals complex response mechanisms induced by a seaweed extract
